Pgs1, phosphatidylglycerophosphate synthase 1 (Mus musculus)
============================================================

Lipid-related gene in the LIPID MAPS Proteome Database (LMP003861). Gene ID 74451. UniProt Q8BHF7.

Synonyms: 2610019F11Rik; 4933424M23Rik; SAF
Map Location: 11 E2 11
GO function: phosphotransferase activity, for other substituted phosphate groups (IEA)
GO process: phospholipid biosynthetic process (IEA)
GO component: endoplasmic reticulum (IEA); mitochondrion (IDA)
Domains: Phospholipase D, phosphatidylserine synthase type; Phospholipase D/Transphosphatidylase